ADP-L-glycero-beta-D-manno-heptose biosynthesis in Shewanella loihica (strain ATCC BAA-1088 / PV-4)

Class: Nucleotide-sugar biosynthesis

Sub-pathway: ADP-L-glycero-beta-D-manno-heptose from D-glycero-beta-D-manno-heptose 7-phosphate
Step 1 of 4: Bifunctional protein HldE, gene hldE (Shew_0659), UniProt A3QAN3, EC 2.7.1.167, 2.7.7.70
  D-glycero-beta-D-manno-heptose 7-phosphate + ATP = D-glycero-beta-D-manno-heptose 1,7-bisphosphate + ADP + H(+) [RHEA:27473]
  D-glycero-beta-D-manno-heptose 1-phosphate + ATP + H(+) = ADP-D-glycero-beta-D-manno-heptose + diphosphate [RHEA:27465]
  Function: Catalyzes the phosphorylation of D-glycero-D-manno-heptose 7-phosphate at the C-1 position to selectively form D-glycero-beta-D-manno-heptose-1,7-bisphosphate.
  Function: Catalyzes the ADP transfer from ATP to D-glycero-beta-D-manno-heptose 1-phosphate, yielding ADP-D-glycero-beta-D-manno-heptose.
  Evidence for the pathway: by sequence model
Step 3 of 4: Bifunctional protein HldE, gene hldE (Shew_0659), UniProt A3QAN3, EC 2.7.1.167, 2.7.7.70
  D-glycero-beta-D-manno-heptose 7-phosphate + ATP = D-glycero-beta-D-manno-heptose 1,7-bisphosphate + ADP + H(+) [RHEA:27473]
  D-glycero-beta-D-manno-heptose 1-phosphate + ATP + H(+) = ADP-D-glycero-beta-D-manno-heptose + diphosphate [RHEA:27465]
  Function: Catalyzes the phosphorylation of D-glycero-D-manno-heptose 7-phosphate at the C-1 position to selectively form D-glycero-beta-D-manno-heptose-1,7-bisphosphate.
  Function: Catalyzes the ADP transfer from ATP to D-glycero-beta-D-manno-heptose 1-phosphate, yielding ADP-D-glycero-beta-D-manno-heptose.
  Evidence for the pathway: by sequence model
Step 4 of 4: ADP-L-glycero-D-manno-heptose-6-epimerase, gene hldD (Shew_3694), UniProt A3QJB2, EC 5.1.3.20
  ADP-D-glycero-beta-D-manno-heptose = ADP-L-glycero-beta-D-manno-heptose [RHEA:17577]
  Cofactors: NADP(+)
  Function: Catalyzes the interconversion between ADP-D-glycero-beta-D-manno-heptose and ADP-L-glycero-beta-D-manno-heptose via an epimerization at carbon 6 of the heptose.
  Evidence for the pathway: by sequence model
